Valine, leucine and isoleucine degradation; rn00640 Propanoate metabolism; rn01100 Metabolic pathways in Acinetobacter baumannii ATCC 19606 = CIP 70.34 = JCM 6841
Subsystem of Curated model of A. baumannii ATCC 19606 (BioModels MODEL2406250008), a genome-scale metabolic model of Acinetobacter baumannii ATCC 19606 = CIP 70.34 = JCM 6841. It holds 1 reaction and 2 genes.

1. (S)-Methylmalonate semialdehyde:NAD+ oxidoreductase (CoA-propanoylating) (R00935), EC 1.2.1.27
   (S)-Methylmalonate semialdehyde + CoA + NAD+ → Propanoyl-CoA + CO2 + NADH + H+  (cytoplasm)
   Genes: PROKKA_02391 or PROKKA_01001

Genes: PROKKA_02391, PROKKA_01001